2,2'-bisphenol F
Gallus gallus, Comparative Toxicogenomics Database, MeSH C047969

2,2'-bisphenol F results in increased expression of mRNA:
- APOV1, CYP1A4, FGF19, PDK4, VTG2 (PMID 33683738)

2,2'-bisphenol F results in decreased expression of mRNA:
- AVD, LBFABP, THRSP (PMID 33683738)

Interactions in context:
- 2,2'-bisphenol F inhibits the reaction [[6-fluorotestosterone co-treated with Norgestrel] binds to and results in increased activity of AR protein] (PMID 33049310)
- 2,2'-bisphenol F binds to and results in increased activity of ESR1 protein (PMID 33049310)

Effects on cell and tissue processes:
- 2,2'-bisphenol F results in increased positive regulation of cell death, in Liver, Hepatocytes (PMID 33683738)
